Plekha5 (MGI:MGI:1923802)
GO-CAM causal activity model. Organism: Mus musculus.

Annotated activities:
- Plekha5 acts causally upstream of or within reproductive system development [PMID 19574395]
- Plekha5 has phosphatidylinositol-3,5-bisphosphate binding [PMID 22037487]
- Plekha5 has phosphatidylinositol-3-phosphate binding [PMID 22037487]
- Plekha5 has phosphatidylinositol-4-phosphate binding [PMID 22037487]
- Plekha5 has phosphatidylinositol-5-phosphate binding [PMID 22037487]
Other statements:
- Plekha5 (located in cytosol) [PMID 22037487]